A KEGG ortholog group

Pathways:
  Apoptosis - fly (map04214)

Functional classification:
  KEGG Orthology (KO) > Brite Hierarchies > Protein families: genetic information processing > Transcription factors
  KEGG Orthology (KO) > Brite Hierarchies > Protein families: signaling and cellular processes > Nuclear receptors
  Transcription factors > Eukaryotic type > Zinc finger > Cys4 hepatocyte nuclear factor 4-like
  Nuclear receptors > 2. Hepatocyte nuclear factor 4 like > 2B. Retinoid X receptor (RXR)

This ortholog is nuclear receptor subfamily 2 group B member 4.
KEGG ortholog K14030
Symbol: NR2B4, usp

Genes in model organisms:
  Drosophila melanogaster (fruit fly): usp

References:
  Ghbeish N et al. The dual role of ultraspiracle, the Drosophila retinoid X receptor, in the ecdysone response. Proc Natl Acad Sci U S A 98:3867-72 (2001) doi:10.1073/pnas.061437798
